Possible Homo sapiens genes, matched automatically to the figure's text: CD14, TLR3, TLR1, TLR6, TLR2, TLR9, TLR4, TLR7, TLR5, MYD88, TOLLIP, TIRAP, TRAF6, IRAK1, IRAK4

Caption: Intracellular signal propagation of human toll-like receptors and corresponding ligands in innate immunity. Toll-like receptors (TLRs) and ligands in human are revealed in the figure. Individual TLRs recognize specific (pathogen-associated molecular patterns, PAMPs) or damage-associated molecular patterns (DAMPs) of corresponding ligands. TLR signaling is propagated by activation of its cytoplasmic TIR (Toll/IL-1R) domain and cooperation with various adaptor molecules, such as myeloid differentiation factor 88 (MyD-88), toll-interleukin 1 receptor (TIR) domain-containing adapter protein (TIRAP), toll interacting protein (TOLLIP), (IRAK), (TRAF), TIR domain-containing adapter inducing interferon (IFN)-beta (TRIF), and TRIF-related adapter molecule (TRAM). TLR signaling consists of two distinct pathways, MyD-88-dependent and MyD-88-independent: (1) MyD-88-dependent pathway: The MyD88 dependent pathway is down-stream of TLR1, TLR2, TLR4, TLR5, TLR6, TLR7 and TLR9. This pathway leads to the production of proinflammatory cytokines and is triggered by the association of activated TIR domain and MyD-88, recruitment of IRAK1, IRAK4 and TRAF6 to the TLR-MyD-88 complex and consequent phosphorylation of IRAK1 and TRAF6. The signal is propagated by this phosphorylated adaptor molecular complex to the down-stream MAP kinases-AP1 and IKK complex-NF-κB; (2) MyD88-independent pathway: This is associated with the induction of INF-beta mediated by TLR3 or TLR4 activation. Intracellular signaling via the MyD-88 independent pathway is propagated by the action of TRIF and TRAM as adaptor molecules. The signal consequently activates the IKK pathway to produce INF-beta.
Paper: Novel role of toll-like receptors in Helicobacter pylori - induced gastric malignancy. Kaname Uno, et al. World J Gastroenterol. 2014 May 14;20(18):5244-5251. PMC4017039, F1
Pathway figure: Intracellular signal propagation of human toll-like receptors and corresponding ligands in innate immunity
